nerolidol
Rattus norvegicus, Comparative Toxicogenomics Database, MeSH C037055

Interactions in context:
- [nerolidol co-treated with AGT protein] results in increased expression of GPX4 protein (PMID 33212213)
- nerolidol inhibits the reaction [AGT protein results in decreased expression of CAT protein] (PMID 33212213)
- nerolidol inhibits the reaction [AGT protein results in decreased expression of SOD2 protein] (PMID 33212213)
- nerolidol inhibits the reaction [AGT protein results in increased expression of AGTR1A protein] (PMID 33212213)
- nerolidol inhibits the reaction [AGT protein results in increased expression of IL6 protein] (PMID 33212213)
- nerolidol inhibits the reaction [AGT protein results in increased expression of MMP2 protein] (PMID 33212213)
- nerolidol inhibits the reaction [AGT protein results in increased expression of MMP9 protein] (PMID 33212213)
- nerolidol inhibits the reaction [AGT protein results in increased expression of NOS2 protein] (PMID 33212213)
- nerolidol inhibits the reaction [AGT protein results in increased expression of PTGS2 protein] (PMID 33212213)
- nerolidol inhibits the reaction [AGT protein results in increased expression of TGFB1 protein] (PMID 33212213)
- nerolidol inhibits the reaction [AGT protein results in increased expression of TLR4 protein] (PMID 33212213)
- nerolidol inhibits the reaction [AGT protein results in increased expression of TNF protein] (PMID 33212213)
- nerolidol inhibits the reaction [AGT protein results in increased phosphorylation of and affects the localization of RELA protein] (PMID 33212213)
- nerolidol inhibits the reaction [AGT protein results in increased phosphorylation of MAPK1 protein] (PMID 33212213)
- nerolidol inhibits the reaction [AGT protein results in increased phosphorylation of MAPK3 protein] (PMID 33212213)
- nerolidol inhibits the reaction [[Dietary Fats co-treated with Streptozocin] results in increased phosphorylation of AKT1 protein] (PMID 36169646)
- nerolidol inhibits the reaction [[Dietary Fats co-treated with Streptozocin] results in decreased activity of CAT protein] (PMID 36169646)
- nerolidol inhibits the reaction [[Dietary Fats co-treated with Streptozocin] results in decreased activity of G6PD protein] (PMID 36169646)
- nerolidol inhibits the reaction [[Dietary Fats co-treated with Streptozocin] results in decreased activity of GCK protein] (PMID 36169646)
- nerolidol inhibits the reaction [[Dietary Fats co-treated with Streptozocin] results in increased activity of GPT protein] (PMID 36169646)
- nerolidol inhibits the reaction [[Dietary Fats co-treated with Streptozocin] results in decreased expression of INS1 protein] (PMID 36169646)
- nerolidol inhibits the reaction [[Dietary Fats co-treated with Streptozocin] results in decreased expression of IRS1 protein] (PMID 36169646)
- nerolidol inhibits the reaction [[Dietary Fats co-treated with Streptozocin] results in decreased expression of SLC2A4 protein] (PMID 36169646)

Effects on cell and tissue processes:
- nerolidol inhibits the reaction [[Dietary Fats co-treated with Streptozocin] results in increased alkaline phosphatase activity], in Serum (PMID 36169646)
- nerolidol inhibits the reaction [[[Dietary Fats co-treated with Streptozocin] affects cholesterol metabolic process] which results in decreased abundance of Cholesterol, HDL], in Serum (PMID 36169646)
- nerolidol inhibits the reaction [[[Dietary Fats co-treated with Streptozocin] affects cholesterol metabolic process] which results in increased abundance of Cholesterol], in Serum (PMID 36169646)
- nerolidol inhibits the reaction [[[Dietary Fats co-treated with Streptozocin] affects cholesterol metabolic process] which results in increased abundance of Cholesterol, LDL], in Serum (PMID 36169646)
- nerolidol inhibits the reaction [[Dietary Fats co-treated with Streptozocin] results in increased fructose 1,6-bisphosphate 1-phosphatase activity], in Liver (PMID 36169646)
- nerolidol inhibits the reaction [[Dietary Fats co-treated with Streptozocin] results in increased glucose-6-phosphatase activity], in Liver (PMID 36169646)
- nerolidol inhibits the reaction [[[Dietary Fats co-treated with Streptozocin] affects glutathione metabolic process] which results in decreased abundance of Glutathione], in Plasma (PMID 36169646)
- nerolidol inhibits the reaction [[Dietary Fats co-treated with Streptozocin] results in decreased glutathione peroxidase activity], in Erythrocytes (PMID 36169646)
- nerolidol inhibits the reaction [[[Dietary Fats co-treated with Streptozocin] affects glycogen metabolic process] which results in decreased abundance of Glycogen], in Liver (PMID 36169646)
- nerolidol inhibits the reaction [[Dietary Fats co-treated with Streptozocin] results in increased L-aspartate:2-oxoglutarate aminotransferase activity], in Serum (PMID 36169646)
- nerolidol inhibits the reaction [[[Dietary Fats co-treated with Streptozocin] results in increased lipid oxidation] which results in increased abundance of Lipid Peroxides], in Plasma (PMID 36169646)
- nerolidol inhibits the reaction [[[Dietary Fats co-treated with Streptozocin] results in increased lipid oxidation] which results in increased abundance of Thiobarbituric Acid Reactive Substances], in Plasma (PMID 36169646)
- nerolidol inhibits the reaction [[AGT protein affects reactive oxygen species metabolic process] which results in increased abundance of Reactive Oxygen Species], in Embryo, Mammalian, Myocytes, Cardiac, Cell Line, Intracellular Space (PMID 33212213)
- nerolidol inhibits the reaction [[Dietary Fats co-treated with Streptozocin] results in decreased superoxide dismutase activity], in Erythrocytes (PMID 36169646)
- nerolidol inhibits the reaction [[[Dietary Fats co-treated with Streptozocin] affects triglyceride metabolic process] which results in increased abundance of Triglycerides], in Serum (PMID 36169646)
